Increased, predation leads to Decreased, survival
Key event relationship 654, AOP-Wiki
Upstream event: Increased, predation
Downstream event: Decreased, survival

Part of:
- Histamine (H2) receptor antagonism leading to reduced survival (AOP 99)